ortho-quinones biosynthesis

Organisms with evidence: Solanum lycopersicum, Solanum tuberosum, Vitis vinifera
Source: MetaCyc

Identifier: PWY-6752
Synonyms: biosynthesis of o-diquinones; fruit browning
Pathway class: Aromatic Compound Biosynthesis
Expected taxonomic range: Embryophyta
Expected taxonomic range: Embryophyta
References: PMID 7678763, 8098228, 20722899

Summary:
One of the reasons for fruit browning is the catalytic oxidation of phenolic substrates by polyphenoloxidase (PPO). Polyphenol oxidases catalyze two distinct reactions: the hydroxylation of monophenols to o-diphenols (EC 1.14.18.1, tyrosinase), and the dehydrogenation of o-dihydroxyphenols to o-quinones (EC 1.10.3.1, catechol oxidase). The products of the latter reaction are strong electrophiles that autoxidize, forming melanin, and are also capable of covalently modifying and crosslinking a variety of cellular nucleophiles. The formation of quinone adducts, usually brown or black, is the primary effect of PPO on fruit browning [PMID 7678763].

Some PPO endogenous substrates that have been identified in the pericarp tissues include flavan-3-ols and their dimers in lychee and longan, proanthocyanidins, (+)-catechin, and phlorizin in apple, dopamine in banana, and (-)-epicatechin and proanthocyanidin A2 in rambutan [PMID 20722899].

This pathway shows the biosynthesis of a typical o-diquinone, 1,2-benzoquinone, by the action of catechol oxidases in potato tubers [PMID 7678763] and fruits of tomato plants [PMID 8098228]. In tomato the PPOs belong to a gene family of seven members. They fall into three structural classes and all are located on chromosome 8. The PPOs encode copper-binding sites typical of bacterial and fungal PPOs [PMID 8098228].

Understanding this pathway is crucial to finding ways of delaying or preventing browning, as pericarp browning of fruits has serious commercial implications for storage and transport

Steps:
1. 2 catechol + oxygen => 2 H2O + 2 1,2-benzoquinone (EC 1.10.3.1; CATECHOL-OXIDASE-RXN)
   enzyme: polyphenol oxidase [Solanum lycopersicum], encoded by ppo (Q08303), ppo (Q08307)
   enzyme: catechol oxidase, gene not recorded
   enzyme: catechol oxidase [Solanum tuberosum], encoded by PPO

Genes (2): ppo, PPO
